ECHDC1 (Homo sapiens): relations recorded in Comparative Toxicogenomics Database
Pathway Commons computed the links between genes from records about chemicals. Many just mean that two genes share a chemical or a treatment in the cited papers.

ECHDC1 has its expression controlled by INS [PMID 28628672].
ECHDC1 is affected by 2,3,7,8-tetrachlorodibenzodioxine [PMID 17101203, 21215274, 33387578]; 2-palmitoylglycerol [PMID 37199045]; 3-isobutyl-1-methyl-7H-xanthine [PMID 28628672]; 4,4'-sulfonyldiphenol [PMID 31945527, 34186270]; Bisphenol B [PMID 34186270]; CGP 52608 [PMID 28238834]; acrolein [PMID 32699268]; aflatoxin B1 [PMID 27153756]; all-trans-retinoic acid [PMID 23724009, 33167477]; alpha-pinene [PMID 32699268]; benzo[a]pyrene [PMID 27901495]; benzo[a]pyrene diol epoxide I [PMID 26238291]; bisphenol A [PMID 28628672, 31601247, 34186270]; bisphenol F [PMID 34186270]; carbamazepine [PMID 25979313]; clorgyline [PMID 19691856]; cobalt dichloride [PMID 19320972]; copper(II) sulfate [PMID 19549813]; dexamethasone [PMID 28628672]; dicrotophos [PMID 28302478]; doxorubicin [PMID 29803840]; fulvestrant [PMID 31601247]; indometacin [PMID 28628672]; isotretinoin [PMID 20436886]; ivermectin [PMID 32959892].
ECHDC1 is affected by methylparaben [PMID 31745603]; nickel atom [PMID 23195993]; niclosamide [PMID 22576131]; ozone [PMID 32699268]; perfluorooctane-1-sulfonic acid [PMID 27153767]; valproic acid [PMID 29154799]; volatile organic compound [PMID 32699268].
ECHDC1 is in a complex with RORA.